Pcdhb6
Organism: Mus musculus
Protein name: Protocadherin beta-6

Receptors in cell-cell communication lists:
- Pcdhb6 (Protocadherin beta-6): listed by CellChatDB v2, ConnectomeDB2025; PCDH signalling; cell-cell contact; PMID 35253643, 32694982, 25171406